ABCB11: innate immunity interactions
Curated in InnateDB. Organism: Homo sapiens.

CARM1 interacts with ABCB11 (physical association; ABCB11 dna). chromatin immunoprecipitation assay, epithelial cell, hepatoma cell line, PMID 25675114
CYTH3 interacts with ABCB11 (physical association; ABCB11 dna). chromatin immunoprecipitation assay, epithelial cell, hepatoma cell line, PMID 25675114
NCOA1 interacts with ABCB11 (physical association; ABCB11 dna). chromatin immunoprecipitation assay, epithelial cell, hepatoma cell line, PMID 25675114
NCOR1 interacts with ABCB11 (physical association; ABCB11 dna). chromatin immunoprecipitation assay, epithelial cell, hepatoma cell line, PMID 25675114
NCOR2 interacts with ABCB11 (physical association; ABCB11 dna). chromatin immunoprecipitation assay, epithelial cell, hepatoma cell line, PMID 25675114
NR0B2 interacts with ABCB11 (physical association; ABCB11 dna). chromatin immunoprecipitation assay, epithelial cell, hepatoma cell line, PMID 25675114
NR1H4 interacts with ABCB11 (physical association; ABCB11 dna). chromatin immunoprecipitation assay, liver, PMID 25675114; chromatin immunoprecipitation assay, hepatocyte, hepatoma cell line, PMID 28267333
PPARGC1A interacts with ABCB11 (physical association; ABCB11 dna). chromatin immunoprecipitation assay, epithelial cell, hepatoma cell line, PMID 25675114